# Cadherin-7 (gene CDH7, UniProt Q9ULB5, HMDBP07523, locus 18q22.1)

Organism: Homo sapiens
Location: Cell membrane; Single-pass type I membrane protein
General function: Involved in calcium ion binding
Specific function: Cadherins are calcium dependent cell adhesion proteins. They preferentially interact with themselves in a homophilic manner in connecting cells; cadherins may thus contribute to the sorting of heterogeneous cell types
Domains: Cadherin (PF00028), Cadherin_C (PF01049)

## Associated metabolites
Calcium

## Gene Ontology
Component: cell part; membrane; plasma membrane
Function: ion binding; cation binding; metal ion binding; binding; calcium ion binding
Process: cellular process; cell adhesion; cell-cell adhesion; homophilic cell adhesion

## References
PMID 16177791, PMID 10861224, PMID 10995570